# His_leader regulon

Organism: Aggregatibacter aphrophilus NJ8700
Source: RegPrecise 3
Regulator type: RNA regulatory element
Size: 5 genes in 2 operons
Method: comparative genomics reconstruction; positions are relative to the first gene's start codon

Regulated operons:
- yuiF. Element: CATCACCACCATGTA... at -230 (score 61.1). Genes: yuiF (NT05HA_1368): Histidine permease YuiF.
- hisG-hisD-hisC-hisB. Element: ACCATCATCACCGTT... at -173 (score 61.1). Genes: hisG (NT05HA_1777): ATP phosphoribosyltransferase (EC 2.4.2.17); hisD (NT05HA_1776): Histidinol dehydrogenase (EC 1.1.1.23); hisC (NT05HA_1775): Histidinol-phosphate aminotransferase (EC 2.6.1.9); hisB (NT05HA_1774): Histidinol-phosphatase (EC 3.1.3.15) / Imidazoleglycerol-phosphate dehydratase (EC 4.2.1.19).

Biological process: Histidine biosynthesis
Regulator family: RF00514
Regulog: His_leader - Pasteurellales
